Organism: Homo sapiens
Source: CPAD, cancer

Members (5):
- EZH2, FLI1, MCAM, TCEAL9, TNFRSF12A

Category: Small cell lung cancer